sulfur oxidation I (aerobic)

3 reactions in ModelSEED biochemistry, ordered through shared intermediates.

1. S-sulfanylglutathione:oxygen oxidoreductase (rxn14050): H2O + O2 + S-Sulfanylglutathione => GSH + H+ + Sulfite. EC 1.13.11.18
2. S-sulfanylglutathione:oxygen oxidoreductase (rxn41399): O2 + S-Sulfanylglutathione => H+ + GSSO2-
3. unnamed reaction (rxn41401): H2O + GSSO2- => GSH + Sulfite

Classes: Sulfide Oxidation; Sulfur Oxidation; Chemoautotrophic Energy Metabolism; Sulfur Compound Metabolism; Inorganic Nutrient Metabolism; Generation of Precursor Metabolite and Energy; Degradation/Utilization/Assimilation

Contained in: sulfide oxidation III (persulfide dioxygenase); superpathway of sulfide oxidation (Starkeya novella); sulfide oxidation IV (metazoa); superpathway of sulfide oxidation (Acidithiobacillus ferrooxidans)